Relations of Homo sapiens CDCP1 in PhosphoSitePlus, through Pathway Commons

CDCP1 has its phosphorylation controlled by SRC [PMID 14739293, 15851033, 18269919, 20501830, 20736484, 21253578 and 6 more].